Oligoglycosylglucosylceramide (cpd12434) in ModelSEED biochemistry

formula C10H16NO8R3, charge 0, mass 489.0; SMILES *O[C@H]1[C@H](O)[C@@H](O)[C@H](OC[C@H](NC(*)=O)[C@@H](*)O)O[C@@H]1CO

Synonyms: CPD-8555; an oligoglycosyl-(1->4)-beta-D-glucosylceramide

KEGG C03956; MetaCyc CPD-8555

Consumed in:
- H2O + Oligoglycosylglucosylceramide <=> Ceramide + Oligoglycosylglucose (rxn06594, EC 3.2.1.123)
- H2O + Oligoglycosylglucosylceramide <=> Oligoglycosylglucose + Ceramides (rxn19649, EC 3.2.1.123)